Organism: Shigella boydii serotype 18 (strain CDC 3083-94 / BS512)

Sub-pathway: dimethylallyl diphosphate from (2E)-4-hydroxy-3-methylbutenyl diphosphate
Step 1 of 1: 4-hydroxy-3-methylbut-2-enyl diphosphate reductase, gene ispH (SbBS512_E0033), UniProt B2U248, EC 1.17.7.4
  isopentenyl diphosphate + 2 oxidized [2Fe-2S]-[ferredoxin] + H2O = (2E)-4-hydroxy-3-methylbut-2-enyl diphosphate + 2 reduced [2Fe-2S]-[ferredoxin] + 2 H(+) [RHEA:24488]
  dimethylallyl diphosphate + 2 oxidized [2Fe-2S]-[ferredoxin] + H2O = (2E)-4-hydroxy-3-methylbut-2-enyl diphosphate + 2 reduced [2Fe-2S]-[ferredoxin] + 2 H(+) [RHEA:24825]
  Cofactors: [4Fe-4S] cluster
  Function: Catalyzes the conversion of 1-hydroxy-2-methyl-2-(E)-butenyl 4-diphosphate (HMBPP) into a mixture of isopentenyl diphosphate (IPP) and dimethylallyl diphosphate (DMAPP). Acts in the terminal step of the DOXP/MEP pathway for isoprenoid precursor biosynthesis.
  Evidence for the pathway: by sequence model

Sub-pathway: dimethylallyl diphosphate from isopentenyl diphosphate
Step 1 of 1: Isopentenyl-diphosphate Delta-isomerase, gene idi (SbBS512_E3308), UniProt B2U0Q6, EC 5.3.3.2
  isopentenyl diphosphate = dimethylallyl diphosphate [RHEA:23284]
  Cofactors: Mg(2+), Mn(2+)
  Location: Cytoplasm
  Evidence for the pathway: by sequence model

Pathway: dimethylallyl diphosphate biosynthesis (isoprenoid biosynthesis) in Shigella boydii serotype 18 (strain CDC 3083-94 / BS512).
